MNXR199057: reaction in the MetaNetX namespace

Reaction: (2E)-3-(4-hydroxyphenyl)-2-isocyanoprop-2-enoate = paerucumarin
Not balanced or not checked.
Compounds:
- (2E)-3-(4-hydroxyphenyl)-2-isocyanoprop-2-enoate (MNXM1108581; chebi:140648), C10H6NO3, charge -1, SMILES [C-]#[N+]/C(=C/C1=CC=C(O)C=C1)C(=O)[O-]
- paerucumarin (MNXM1108583; chebi:140649), C10H5NO4, charge 0, SMILES [C-]#[N+]C1=CC2=C(C=C(O)C(O)=C2)OC1=O

The same reaction in each source database:
- KEGG R12884: (2E)-3-(4-Hydroxyphenyl)-2-isocyanoprop-2-enoate <=> Paerucumarin
